Fructose and mannose metabolism in Homo sapiens
Subsystem of Recon3D flux-consistent model, a genome-scale metabolic model of Homo sapiens, version 3.01. It holds 23 reactions and 31 genes.

1. Fucokinase, EC 2.7.1.52
   ATP + L-Fucose → H+ + ADP + L-Fucose 1-Phosphate  (cytosol)
   Genes: FCSK
   Note: kh 1/6/03 NCD

2. Fucose-1-Phosphate Guanylyltransferase, EC 2.7.7.30
   H+ + GTP + L-Fucose 1-Phosphate ⇌ Diphosphate + Guanosine-5'-Diphosphate-L-Fucose  (cytosol)
   Genes: FPGT or TNNI3K

3. Hexokinase (D-Mannose:ATP), EC 2.7.1.7
   ATP + D-Mannose → H+ + ADP + D-Mannose 6-Phosphate  (cytosol)
   Genes: HK1 or GCK or HK1 or GCK or HK1 or HK2 or HK1 or HK1 or HK3 or HKDC1 or GCK
   Evidence: PMID 4557975
   Note: D-Glucose, D-mannose, D-fructose, sorbitol and D-glucosamine can act as acceptors; ITP and dATP can act as donors. The liver isoenzyme has sometimes been called glucokinase. also active in ecoli PMID: 4557975

4. Mannose-6-Phosphate Isomerase, EC 5.3.1.8
   D-Mannose 6-Phosphate ⇌ D-Fructose 6-Phosphate  (cytosol)
   Genes: MPI

5. 6-Phosphofructo-2-Kinase, EC 2.7.1.105
   ATP + D-Fructose 6-Phosphate → H+ + ADP + Beta-D-Fructofuranose 2,6-Bisphosphate  (cytosol)
   Genes: PFKFB4 or PFKFB1 or PFKFB3 or PFKFB2

6. Fructose-2, 6-Bisphosphate 2-Phosphatase, EC 3.1.3.46
   H2O + Beta-D-Fructofuranose 2,6-Bisphosphate → Orthophosphate + D-Fructose 6-Phosphate  (cytosol)
   Genes: FBP1 or PFKFB4 or PFKFB1 or PFKFB3 or PFKFB2 or FBP2

7. UTP:D-Fructose-6-Phosphate 1-Phosphotransferase, EC 2.7.1.11
   Uridine-5'-TrIphosphate + D-Fructose 6-Phosphate → H+ + Uridine Diphosphate + D-Fructose 1,6-Bisphosphate  (cytosol)
   Genes: PFKL
   Evidence: PMID 11945275, 4276999

8. Phosphomannomutase, EC 5.4.2.8
   D-Mannose 1-Phosphate ⇌ D-Mannose 6-Phosphate  (cytosol)
   Genes: PMM1 or PGM2 or PMM2

9. GTP:Alpha-D-Mannose-1-Phosphate Guanylyltransferase, EC 2.7.7.13
   H+ + GTP + D-Mannose 1-Phosphate → Diphosphate + Guanosine-Diphosphate-Alpha-D-Mannose  (cytosol)
   Genes: GMPPA or GMPPB
   Evidence: PMID 10025667, 8549746, 9451026

10. GDP-D-Mannose Dehydratase, EC 4.2.1.47
   Guanosine-Diphosphate-Alpha-D-Mannose → H2O + Guanosine-5'-Diphosphate-4-Dehydro-6-Deoxy-Alpha-D-Mannose  (cytosol)
   Genes: GMDS

11. GDP-L-Fucose Synthase, EC 1.1.1.271
   H+ + NADPH + Guanosine-5'-Diphosphate-4-Dehydro-6-Deoxy-Alpha-D-Mannose → NADP+ + Guanosine-5'-Diphosphate-L-Fucose  (cytosol)
   Genes: GFUS
   Note: Both human and Escherichia coli enzymes can use NADH in place of  NADPH to a slight extent. IT

12. Hexokinase, EC 2.7.1.1
   D-Mannose + Iinosine-5'-Triphosphate → H+ + Inosine-5'-Diphosphate + D-Mannose 6-Phosphate  (cytosol)
   Genes: HK1 or HK2 or HK3
   Evidence: PMID 16906315, 7061426, 7150652, 8717435

13. Hexokinase, EC 2.7.1.1
   D-Mannose + Deoxyadenosine Triphosphate → H+ + D-Mannose 6-Phosphate + Deoxyadenosine Diphosphate  (cytosol)
   Genes: HK1 or HK2 or HK3
   Evidence: PMID 16906315, 7061426, 7150652, 8717435

14. Mannose-1-Phosphate Guanylyltransferase (GDP), EC 2.7.7.22
   H+ + GDP + D-Mannose 1-Phosphate → Orthophosphate + Guanosine-Diphosphate-Alpha-D-Mannose  (cytosol)
   Genes: GMPPA or GMPPA or GMPPB or GMPPB

15. Ketohexokinase, EC 2.7.1.3
   ATP + D-Fructose → H+ + ADP + D-Fructose 1-Phosphate  (cytosol)
   Genes: KHK or KHK

16. D-Fructose 1-Phosphate D-Glyceraldehyde-3-Phosphate-Lyase, EC 4.1.2.13
   D-Fructose 1-Phosphate ⇌ Dihydroxyacetone Phosphate + D-Glyceraldehyde  (cytosol)
   Genes: ALDOA or ALDOA or ALDOA or ALDOB or ALDOC

17. Triokinase, EC 2.7.1.28
   ATP + D-Glyceraldehyde → H+ + ADP + Glyceraldehyde 3-Phosphate  (cytosol)

18. D-Sorbitol Dehydrogenase (D-Fructose Producing), EC 1.1.1.14
   NAD+ + D-Sorbitol → H+ + NADH + D-Fructose  (cytosol)
   Genes: SORD
   Evidence: PMID 14965227

19. Hexokinase, EC 2.7.1.1
   Iinosine-5'-Triphosphate + D-Fructose → H+ + Inosine-5'-Diphosphate + D-Fructose 6-Phosphate  (cytosol)
   Genes: HK1 or HK2 or HK3
   Evidence: PMID 16906315, 7061426, 7150652, 8717435

20. Hexokinase, EC 2.7.1.1
   Deoxyadenosine Triphosphate + D-Fructose → H+ + Deoxyadenosine Diphosphate + D-Fructose 6-Phosphate  (cytosol)
   Genes: HK1 or HK2 or HK3
   Evidence: PMID 16906315, 7061426, 7150652, 8717435

21. Hexokinase (D-Fructose:ATP), EC 2.7.1.1
   ATP + D-Fructose → H+ + ADP + D-Fructose 6-Phosphate  (cytosol)
   Genes: GCK or GCK or HK1 or HK1 or HK3 or HK1 or HK2 or GCK or HK1 or HKDC1 or HK1
   Note: D-Glucose, D-mannose, D-fructose, sorbitol and D-glucosamine can act as acceptors; ITP and dATP can act as donors. The liver isoenzyme has sometimes been called glucokinase. Same as 2.7.1.4

22. D-Sorbitol Reductase, EC 1.1.1.21
   H+ + NADPH + D-Glucose → NADP+ + D-Sorbitol  (cytosol)
   Genes: AKR7A2 or AKR1A1 or AKR1B1 or AKR1A1
   Evidence: PMID 12071861, 9823300

23. Aldehyde Reductase, EC 1.1.1.21
   NAD+ + D-Sorbitol ⇌ H+ + NADH + D-Glucose  (cytosol)
   Evidence: PMID 9537432
   Note: IT - fixed proton

Genes: FPGT, TNNI3K, FBP1, PFKFB4, PFKFB1, PFKFB3, PFKFB2, FBP2, FCSK, GFUS, HK1, GCK, HK2, HK3, HKDC1, KHK, SORD, AKR7A2, AKR1A1, AKR1B1, PFKL, GMPPA, GMPPB, ALDOA, ALDOB, ALDOC, GMDS, MPI, PMM1, PGM2, PMM2